A biochemical reaction

Equation:
3,4-Dihydroxybenzoate + Oxygen <=> 4-Carboxy-2-hydroxymuconate semialdehyde

Compounds:
- Oxygen (C00007, O2)
- 3,4-Dihydroxybenzoate (C00230, C7H6O4)
- 4-Carboxy-2-hydroxymuconate semialdehyde (C04484, C7H6O6)

Substrate-product pairs:
- 3,4-Dihydroxybenzoate / 4-Carboxy-2-hydroxymuconate semialdehyde (RC00387)

Pathways:
- Benzoate degradation (map00362)
- Polycyclic aromatic hydrocarbon degradation (map00624)
- Aminobenzoate degradation (map00627)
- Metabolic pathways (map01100)
- Microbial metabolism in diverse environments (map01120)

This reaction is protocatechuate:oxygen 4,5-oxidoreductase (decyclizing).
KEGG reaction R01632

Enzymes:
- protocatechuate 4,5-dioxygenase (EC 1.13.11.8)

Orthologs:
- protocatechuate 4,5-dioxygenase, alpha chain (ligA, K04100)
- protocatechuate 4,5-dioxygenase, beta chain (ligB, K04101)

Cross-references:
- RHEA: 24047
